An enzyme

[Reaction]
D-arabinonate = 2-dehydro-3-deoxy-D-arabinonate + H2O

[Reactions in KEGG]
D-Arabinonate <=> 2-Dehydro-3-deoxy-D-xylonate + H2O (R03032)

[Substrates]
D-arabinonate

[Products]
2-dehydro-3-deoxy-D-arabinonate; H2O

[Pathways]
Ascorbate and aldarate metabolism (map00053)
Metabolic pathways (map01100)

The enzyme described above: arabinonate dehydratase
EC 4.2.1.5
Class: Lyases > Carbon-oxygen lyases > Hydro-lyases
Systematic name: D-arabinonate hydro-lyase (2-dehydro-3-deoxy-D-arabinonate-forming)
Also called: D-arabinonate hydro-lyase

[Orthologs]
arabinonate dehydratase (K26399)
D-arabinonate dehydratase (araD, K01683)

[History]
EC 4.2.1.5 created 1961

[References]
DOUDOROFF M and PALLERONI NJ. Characterization and properties of 2-keto-3-deoxy-D-arabonic acid. J Biol Chem 223:499-508 (1956) PMID:13376619
